A mathematical model


Rules and equations
- d(V_membrane)/dt = (-(i_Stim + i_K1 + i_b_Na + i_b_Ca + i_b_K + i_NaK + i_NaCa + i_Na + i_si)) / C_m
- d(m)/dt = alpha_m * (1 - m) - beta_m * m
- d(h)/dt = alpha_h * (1 - h) - beta_h * h
- d(d)/dt = alpha_d * (1 - d) - beta_d * d
- d(f_Ca)/dt = (120 * (1 - f_Ca) * CaChoff + (1 - f_Ca) * (1 - CaChoff)) * beta_f_Ca - alpha_f_Ca * f_Ca
- d(ActFrac)/dt = PrecFrac * ActRate - ActFrac * InactRate
- d(ProdFrac)/dt = ActFrac * InactRate - 0.6 * ProdFrac
- d(Na_i)/dt = (-1) / (1 * V_i * F) * (i_Na + i_b_Na + i_NaK * 3 + i_NaCa * 3 + i_siNa)
- d(Ca_o)/dt = (Cab - Ca_o) * K_diff - 1 * (i_siCa + i_NaCa + i_b_Ca) / (2 * 1 * Ve * F)
- d(K_i)/dt = (-1) / (1 * V_i * F) * (i_K1 + i_siK + i_b_K - 2 * i_NaK)
- d(Ca_i_intracellular_calcium_concentration)/dt = (-1) / (2 * 1 * V_i * F) * (i_siCa + i_b_Ca - 2 * i_NaCa) + i_rel * V_rel_ratio / V_i_ratio - dCaCalmoddt - dCaTropdt - i_up
- d(Ca_up)/dt = V_i_ratio / V_up_ratio * i_up - i_trans
- d(Ca_rel)/dt = V_up_ratio / V_rel_ratio * i_trans - i_rel
- d(Ca_Calmod)/dt = alpha_Calmod * Ca_i_intracellular_calcium_concentration * (Calmod - Ca_Calmod) - beta_Calmod * Ca_Calmod
- d(Ca_Trop)/dt = alpha_Trop * Ca_i_intracellular_calcium_concentration * (Trop - Ca_Trop) - beta_Trop * Ca_Trop
- RTONF = R * T / F
- i_Stim = {stim_amplitude if time >= stim_start and time <= stim_end and time - stim_start - floor((time - stim_start) / stim_period) * stim_period <= stim_duration; otherwise 0}
- E_mh = RTONF * ln((Na_o + 0.12 * K_c) / (Na_i + 0.12 * K_i))
- i_Na = g_Na * m^3 * h * (V_membrane - E_mh)
- E0_m = V_fast_sodium_current_m_gate + 41
- alpha_m = {2000 if abs(E0_m) < delta_m; otherwise 200 * E0_m / (1 - exp((-0.1) * E0_m))}
- beta_m = 8000 * exp((-0.056) * (V_fast_sodium_current_m_gate + 66))
- alpha_h = 20 * exp((-0.125) * (V_fast_sodium_current_h_gate + 75))
- beta_h = 2000 / (1 + 320 * exp((-0.1) * (V_fast_sodium_current_h_gate + 75)))
- i_NaK = i_NaK_max * K_c / (K_mK + K_c) * Na_i / (K_mNa + Na_i)
- E_Na = RTONF * ln(Na_o / Na_i)
- i_b_Na = g_b_Na * (V_membrane - E_Na)
- E_Ca = 0.5 * RTONF * ln(Ca_o / Ca_i_intracellular_calcium_concentration)
- i_b_Ca = g_b_Ca * (V_membrane - E_Ca)
- i_NaCa = k_NaCa * (exp(gamma * (n_NaCa - 2) * V_membrane / RTONF) * Na_i^n_NaCa * Ca_o - exp((gamma - 1) * (n_NaCa - 2) * V_membrane / RTONF) * Na_o^n_NaCa * Ca_i_intracellular_calcium_concentration) / ((1 + d_NaCa * (Ca_i_intracellular_calcium_concentration * Na_o^n_NaCa + Ca_o * Na_i^n_NaCa)) * (1 + Ca_i_intracellular_calcium_concentration / 0.0069))
- i_b_K = g_b_K * (V_membrane - E_K)
- E_K = RTONF * ln(K_c / K_i)
- i_K1 = g_K1 * K_c / (K_c + K_m_K1) * (V_membrane - E_K) / (1 + exp((V_membrane - E_K - 10) * 2 / RTONF))
- i_si = i_siCa + i_siK + i_siNa
- i_siCa = 4 * P_si * d * CaChon * (V_membrane - 50) / RTONF / (1 - exp((-1) * (V_membrane - 50) * 2 / RTONF)) * (Ca_i_intracellular_calcium_concentration * exp(100 / RTONF) - Ca_o * exp((-2) * (V_membrane - 50) / RTONF))
- i_siK = 0.002 * P_si * d * CaChon * (V_membrane - 50) / RTONF / (1 - exp((-1) * (V_membrane - 50) / RTONF)) * (K_i * exp(50 / RTONF) - K_c * exp((-1) * (V_membrane - 50) / RTONF))
- i_siNa = 0.01 * P_si * d * CaChon * (V_membrane - 50) / RTONF / (1 - exp((-1) * (V_membrane - 50) / RTONF)) * (Na_i * exp(50 / RTONF) - Na_o * exp((-1) * (V_membrane - 50) / RTONF))
- E0_d = V_second_inward_calcium_current_d_gate + 24 - 5
- alpha_d = {120 if abs(E0_d) < delta_d; otherwise 30 * E0_d / (1 - exp((-1) * E0_d / 4))}
- beta_d = {120 if abs(E0_d) < delta_d; otherwise 12 * E0_d / (exp(E0_d / 10) - 1)}
- E0_f = V_second_inward_calcium_current_f_Ca_gate + 34
- alpha_f_Ca = {25 if abs(E0_f) < delta_f; otherwise 6.25 * E0_f / (exp(E0_f / 4) - 1)}
- beta_f_Ca = 12 / (1 + exp((-E0_f) / 4))
- CaChoff = Ca_i_second_inward_calcium_current_f_Ca_gate / (0.001 + Ca_i_second_inward_calcium_current_f_Ca_gate)
- CaChon = (1 - f_Ca) * (1 - CaChoff)
- K_1 = K_cyca * K_xcs / K_srca
- K_2 = Ca_i_intracellular_calcium_concentration + Ca_up * K_1 + K_cyca * K_xcs + K_cyca
- i_up = Ca_i_intracellular_calcium_concentration / K_2 * alpha_up - Ca_up * K_1 / K_2 * beta_up
- PrecFrac = 1 - ActFrac - ProdFrac
- VoltDep = exp(0.08 * (V_membrane - 40))
- RegBindSite = (Ca_i_intracellular_calcium_concentration / (Ca_i_intracellular_calcium_concentration + 0.0005))^2
- ActRate = 600 * VoltDep + 500 * RegBindSite
- InactRate = 60 + 500 * RegBindSite
- i_rel = ((ActFrac / (ActFrac + 0.25))^2 * K_m_rel + K_leak_rate) * Ca_rel
- i_trans = (Ca_up - Ca_rel) * alpha_tr
- V_Cell = 3.14159 * radius^2 * length
- V_i_ratio = 1 - V_e_ratio - V_up_ratio - V_rel_ratio
- V_i = V_Cell * V_i_ratio
- Ve = V_Cell * V_e_ratio
- dCaCalmoddt = alpha_Calmod * Ca_i_intracellular_calcium_concentration * (Calmod - Ca_Calmod) - beta_Calmod * Ca_Calmod
- dCaTropdt = alpha_Trop * Ca_i_intracellular_calcium_concentration * (Trop - Ca_Trop) - beta_Trop * Ca_Trop

Parameters
V_membrane (V) = -88 millivolt; R = 8314.47 joule per kilomole kelvin; T = 310 kelvin; F = 96485.3 coulomb per mole; C_m = 0.006 microF; stim_start = 0.1 second; stim_end = 10000 second; stim_period = 1 second; stim_duration = 0.002 second; stim_amplitude = -200 nanoA; g_Na = 50 microS; m = 0.076
V_fast_sodium_current_m_gate (V) millivolt; time_fast_sodium_current_m_gate (time) second; delta_m = 1e-05 millivolt; h = 0.015; V_fast_sodium_current_h_gate (V) millivolt; time_fast_sodium_current_h_gate (time) second; i_NaK_max = 14 nanoA; K_mK = 1 millimolar; K_mNa = 40 millimolar; g_b_Na = 0.012 microS; g_b_Ca = 0.005 microS; k_NaCa = 0.01 nanoA
n_NaCa = 3; d_NaCa = 0.0001; gamma = 0.5; g_b_K = 0.17 microS; g_K1 = 1.7 microS; K_m_K1 = 10 millimolar; P_si = 5 nanoA per millimolar; d = 0.0011; V_second_inward_calcium_current_d_gate (V) millivolt; time_second_inward_calcium_current_d_gate (time) second; delta_d = 0.0001 millivolt; f_Ca = 0.785
V_second_inward_calcium_current_f_Ca_gate (V) millivolt; time_second_inward_calcium_current_f_Ca_gate (time) second; Ca_i_second_inward_calcium_current_f_Ca_gate (Ca_i) millimolar; delta_f = 0.0001 millivolt; K_cyca = 0.0003 millimolar; K_xcs = 0.4; K_srca = 0.5 millimolar; alpha_up = 3 millimolar per second; beta_up = 0.23 millimolar per second; K_leak_rate = 0 per second; K_m_rel = 250 per second; ActFrac = 0
ProdFrac = 0; alpha_tr = 50 per second; Na_o = 140 millimolar; Na_i = 6.5 millimolar; Ca_o = 2 millimolar; Cab = 2 millimolar; K_diff = 0.0005 per second; K_c = 4 millimolar; K_i = 140 millimolar; Ca_i_intracellular_calcium_concentration (Ca_i) = 1e-05 millimolar; Ca_up = 0.3 millimolar; Ca_rel = 0.3 millimolar
Ca_Calmod = 0.0005 millimolar; Ca_Trop = 0.0015 millimolar; Calmod = 0.02 millimolar; Trop = 0.15 millimolar; alpha_Calmod = 100000 per millimolar second; beta_Calmod = 50 per second; alpha_Trop = 100000 per millimolar second; beta_Trop = 200 per second; radius = 0.08 micrometre; length = 0.08 micrometre; V_rel_ratio = 0.1; V_e_ratio = 0.4
V_up_ratio = 0.01

This is Hilgemann1987_CalciumTransients (BioModels MODEL0848444339).

Publication: PMID 2884668

This a model from the article:
Excitation-contraction coupling and extracellular calcium transients in rabbit atrium: reconstruction of basic cellular mechanisms.
Hilgemann DW, Noble D. Proc R Soc Lond B Biol Sci 1987 Mar 23;230(1259):163-205 2884668 ,
Abstract:
Interactions of electrogenic sodium-calcium exchange, calcium channel and sarcoplasmic reticulum in the mammalian heart have been explored by simulation of extracellular calcium transients measured with tetramethylmurexide in rabbit atrium. The approach has been to use the simplest possible formulations of these mechanisms, which together with a minimum number of additional mechanisms allow reconstruction of action potentials, intracellular calcium transients and extracellular calcium transients. A 3:1 sodium-calcium exchange stoichiometry is assumed. Calcium-channel inactivation is assumed to take place by a voltage-dependent mechanism, which is accelerated by a rise in intracellular calcium; intracellular calcium release becomes a major physiological regulator of calcium influx via calcium channels. A calcium release mechanism is assumed, which is both calcium- and voltage-sensitive, and which undergoes prolonged inactivation. 200 microM cytosolic calcium buffer is assumed. For most simulations only instantaneous potassium conductances are simulated so as to study the other mechanisms independently of time- and calcium-dependent outward current. Thus, the model reconstructs extracellular calcium transients and typical action-potential configuration changes during steady-state and non-steady-state stimulation from the mechanisms directly involved in trans-sarcolemmal calcium movements. The model predicts relatively small trans-sarcolemmal calcium movements during regular stimulation (ca. 2 mumol kg-1 fresh mass per excitation); calcium current is fully activated within 2 ms of excitation, inactivation is substantially complete within 30 ms, and sodium-calcium exchange significantly resists repolarization from approximately -30 mV. Net calcium movements many times larger are possible during non-steady-state stimulation. Long action potentials at premature excitations or after inhibition of calcium release can be supported almost exclusively by calcium current (net calcium influx 5-30 mumol kg-1 fresh mass); action potentials during potentiated post-stimulatory contractions can be supported almost exclusively by sodium-calcium exchange (net calcium efflux 4-20 mumol kg-1 fresh mass). Large calcium movements between the extracellular space and the sarcoplasmic reticulum can take place through the cytosol with virtually no contractile activation. The simulations provide integrated explanations of electrical activity, contractile function and trans-sarcolemmal calcium movements, which were outside the explanatory range of previous models.
This model was taken from the CellML repository and automatically converted to SBML.
The original model was: Hilgemann DW, Noble D. (1987) - version06
The original CellML model was created by:
Noble, Penny, J
Oxford University
Department of Physiology, Anatomy & Genetics